GRAMD1C (Homo sapiens): relations recorded in Comparative Toxicogenomics Database
Gene-to-gene relations here were derived automatically, often by joining two papers through a shared chemical. They need not mean that one gene acts on the other.

GRAMD1C has its expression controlled by NOG [PMID 27188386]; PIK3CA [PMID 20453058]; TGFB1 [PMID 30165855].
GRAMD1C is affected by 17beta-estradiol [PMID 30165855, 31614463]; Lactic Acid [PMID 30851411]; aflatoxin B1 [PMID 19770486, 22100608, 27153756]; aldehyde [PMID 25014914]; all-trans-retinoic acid [PMID 21934132, 23724009]; benzo[a]pyrene [PMID 32234424]; butanal [PMID 26079696]; cisplatin [PMID 27392435]; clothianidin [PMID 31626844]; cyclosporin A [PMID 20106945, 27989131]; dorsomorphin [PMID 27188386]; entinostat [PMID 27188386]; ivermectin [PMID 32959892]; mercury dibromide [PMID 26272509, 27188386]; methylmercury chloride [PMID 23179753, 27188386, 28001369]; nickel atom [PMID 24768652, 25583101]; nickel sulfate [PMID 22714537]; p-chloromercuribenzoic acid [PMID 26272509, 27188386]; paracetamol [PMID 21420995, 29067470]; pentanal [PMID 26079696]; perfluorooctane-1-sulfonic acid [PMID 27153767, 37528559]; phenylmercury acetate [PMID 26272509, 27188386]; propanal [PMID 26079696]; sodium arsenite [PMID 22714537, 29361514]; trichostatin A [PMID 24935251, 28542535].
GRAMD1C is affected by valproic acid [PMID 23179753, 24935251, 25979313, 27188386, 28001369, 29154799]; vorinostat [PMID 27188386].